Pathway figure: MC4R signaling pathway plays a vital role in regulating appetite and energy balance
Paper: Tracing the effect of the melanocortin-4 receptor pathway in obesity: study design and methodology of the TEMPO registry. Ihuoma Eneli, et al. Appl Clin Genet. 2019;12:87-93. PMC6556479, F1
Candidate Homo sapiens genes, from OCR of the figure and alias matching: ARC, POMC, LEP, LEPR, PCSK1, MC4R, ALMS1, HTR2C, CPE, BBS12, BBS4, BBS2, BBS9, BBS5, BBS10, BBS7, BBS1, GNAS, AFF4, IRS2, MC3R, PMCH, KSR2, MAGEL2, RAB23, PCSK4, NHLH2, MRAP2, RAI1, PROK2, SH2B1, RPS6KA3, SIM1, THRB, BDNF, NTRK2
Candidate Mus musculus genes, from OCR of the figure and alias matching: Arc, Pomc, Lep, Lepr, Pcsk1, Mc4r, Mcr, Alms1, Htr2c, Cpe, Bbs12, Bbs4, Bbs2, Bbs9, Bbs5, Bbs10, Bbs7, Bbs1, Gnas, Aff4, Irs2, Mc3r, Pmch, Ksr2, Magel2, Rab23, Pcsk4, Nhlh2, Mrap2, Rai1, Prok2, Sh2b1, Rps6ka3, Sim1, Thrb, Bdnf, Ntrk2, Arp

Caption: The MC4R signaling pathway plays a vital role in regulating appetite and energy balance. Briefly, LEP binds to LEPR on POMC neurons in the arcuate nucleus of the hypothalamus. This triggers a signaling cascade in which the POMC precursor polypeptide is processed by enzymes, including PCSK1, into neuropeptides, which include α- and β-MSH. These neuropeptides can activate MC4R to promote satiety, energy expenditure, and weight loss. Mutations in this pathway can result in rare genetic disorders of obesity. Individuals enrolled in the TEMPO registry must have homozygous, compound heterozygous, heterozygous, or composite heterozygous mutations in one of several genes upstream or downstream of MC4R. aOnly if there is no evidence of clinical syndromic features, likely heterozygous individuals only.Abbreviations: AgRP, agouti-related protein; ARC, arcuate nucleus; LEP, leptin; LEPR, leptin receptor; MC4R, melanocortin-4 receptor; MSH, melanocyte-stimulating hormone; NPY, neuropeptide Y; PCSK1, pro-protein convertase subtilisin/kexin type 1; POMC, proopiomelanocortin; PVN, paraventricular nucleus.
